iUMNK88_1353: Arginine and Proline Metabolism
Organism: Escherichia coli UMNK88
41 reactions and 38 genes.

reaction | equation | compartment | EC | gene rule | PMID
ACODA: Acetylornithine deacetylase | N2-Acetyl-L-ornithine + H2O -> Acetate + Ornithine | cytosol | 3.5.1.16, 3.5.1.14 | argE | -
OCBT: Ornithine carbamoyltransferase | Carbamoyl phosphate + Ornithine <-> L-Citrulline + H+ + Phosphate | cytosol | 2.1.3.3 | argF | -
ARGSS: Argininosuccinate synthase | L-Aspartate + ATP + L-Citrulline -> AMP + N(omega)-(L-Arginino)succinate + H+ + Diphosphate | cytosol | 6.3.4.5 | argG | -
ARGSL: Argininosuccinate lyase | N(omega)-(L-Arginino)succinate <-> L-Arginine + Fumarate | cytosol | 4.3.2.1 | argH | -
ARGDC: Arginine decarboxylase | L-Arginine + H+ -> Agmatine + CO2 | cytosol | 4.1.1.19 | UMNK88_4981 | -
AGMT: Agmatinase | Agmatine + H2O -> Putrescine + Urea | cytosol | 3.5.3.11 | speB | -
PTRCTA: Putrescine Transaminase | 2-Oxoglutarate + Putrescine -> 4-Aminobutanal + L-Glutamate | cytosol | 2.6.1.29, 2.6.1.82 | ygjG | -
ABUTD: Aminobutyraldehyde dehydrogenase | 4-Aminobutanal + H2O + NAD+ -> 4-Aminobutanoate + 2 H+ + NADH | cytosol | 1.2.1.19, 1.2.1.3, 1.2.1.- | ydcW | -
ABTA: 4-aminobutyrate transaminase | 4-Aminobutanoate + 2-Oxoglutarate -> L-Glutamate + Succinic semialdehyde | cytosol | 2.6.1.19 | gabT or gabT | -
ACGS: N-acetylglutamate synthase | Acetyl-CoA + L-Glutamate -> N-Acetyl-L-glutamate + CoA + H+ | cytosol | 2.3.1.1 | argA | -
ACGK: Acetylglutamate kinase | N-Acetyl-L-glutamate + ATP -> N-Acetyl-L-glutamyl 5-phosphate + ADP | cytosol | 2.7.2.8 | argB | -
AGPR: N-acetyl-g-glutamyl-phosphate reductase | N-Acetyl-L-glutamate 5-semialdehyde + NADP+ + Phosphate <-> N-Acetyl-L-glutamyl 5-phosphate + H+ + NADPH | cytosol | 1.2.1.38 | argC | -
ACOTA: Acetylornithine transaminase | N2-Acetyl-L-ornithine + 2-Oxoglutarate <-> N-Acetyl-L-glutamate 5-semialdehyde + L-Glutamate | cytosol | 2.6.1.11 | astC or astC | -
NACODA: N-acetylornithine deacetylase | N-Acetyl-L-glutamate 5-semialdehyde + H2O -> Acetate + L-Glutamate 5-semialdehyde | cytosol | - | argE | -
G5SADs: L-glutamate 5-semialdehyde dehydratase (spontaneous) | L-Glutamate 5-semialdehyde -> 1-Pyrroline-5-carboxylate + H2O + H+ | cytosol | - | none (spontaneous) | -
P5CD: 1-pyrroline-5-carboxylate dehydrogenase | 1-Pyrroline-5-carboxylate + 2 H2O + NAD+ -> L-Glutamate + H+ + NADH | cytosol | 1.5.1.12, 1.2.1.88 | UMNK88_1169 | -
GLU5K: Glutamate 5-kinase | ATP + L-Glutamate -> ADP + L-Glutamate 5-phosphate | cytosol | 2.7.2.11 | proB | -
G5SD: Glutamate-5-semialdehyde dehydrogenase | L-Glutamate 5-phosphate + H+ + NADPH -> L-Glutamate 5-semialdehyde + NADP+ + Phosphate | cytosol | 1.2.1.41 | proA | -
UNK3: 2-keto-4-methylthiobutyrate transamination | 2-keto-4-methylthiobutyrate + L-Glutamate -> 2-Oxoglutarate + L-Methionine | cytosol | 2.6.1.57, 2.6.1.5 | UMNK88_4910 | -
SOTA: Succinylornithine transaminase | 2-Oxoglutarate + N2-Succinyl-L-ornithine -> L-Glutamate + N2-Succinyl-L-glutamate 5-semialdehyde | cytosol | 2.6.1.81 | astC | -
SGSAD: Succinylglutamic semialdehyde dehydrogenase | H2O + NAD+ + N2-Succinyl-L-glutamate 5-semialdehyde -> 2 H+ + NADH + N2-Succinyl-L-glutamate | cytosol | 1.2.1.71 | astD | -
SGDS: Succinylglutamate desuccinylase | H2O + N2-Succinyl-L-glutamate -> L-Glutamate + Succinate | cytosol | 3.5.1.96 | astE | -
P5CR: Pyrroline-5-carboxylate reductase | 1-Pyrroline-5-carboxylate + 2 H+ + NADPH -> NADP+ + L-Proline | cytosol | 1.5.1.2 | proC | -
PROD2: Proline dehydrogenase | FAD + L-Proline -> 1-Pyrroline-5-carboxylate + FADH2 + H+ | cytosol | 1.5.-.-, 1.5.99.8 | UMNK88_1169 | -
GHBDHx: Gamma-hydroxybutyrate dehydrogenase (NADH) | H+ + NADH + Succinic semialdehyde <-> Gamma-hydroxybutyrate + NAD+ | cytosol | 1.1.1.61 | UMNK88_4715 | -
SSALx: Succinate-semialdehyde dehydrogenase (NAD) | H2O + NAD+ + Succinic semialdehyde -> 2 H+ + NADH + Succinate | cytosol | 1.2.1.16, 1.2.1.24 | UMNK88_1945 | -
SSALy: Succinate-semialdehyde dehydrogenase (NADP) | H2O + NADP+ + Succinic semialdehyde -> 2 H+ + NADPH + Succinate | cytosol | 1.2.1.79, 1.2.1.16 | UMNK88_3330 or UMNK88_1945 | -
SPMS: Spermidine synthase | S-Adenosylmethioninamine + Putrescine -> 5-Methylthioadenosine + H+ + Spermidine | cytosol | 2.5.1.16 | speE | -
MTAN: Methylthioadenosine nucleosidase | 5-Methylthioadenosine + H2O -> 5-Methylthio-D-ribose + Adenine | cytosol | 3.2.2.9, 3.2.2.16 | mtnN | -
GSPMDS: Glutathionylspermidine synthetase | ATP + Reduced glutathione + Spermidine -> ADP + Glutathionylspermidine + H+ + Phosphate | cytosol | 6.3.1.8, 6.3.1.9 | UMNK88_3745 | -
GSPMDA: Glutathionylspermidine amidase | Glutathionylspermidine + H2O -> Reduced glutathione + Spermidine | cytosol | 3.5.1.-, 3.5.1.78 | UMNK88_3745 | -
SPMDAT1: Spermidine acetyltransferase | Acetyl-CoA + Spermidine -> N1-Acetylspermidine + CoA + H+ | cytosol | 2.3.1.57 | UMNK88_2038 | -
SPMDAT2: Spermidine acetyltransferase (N8) | Acetyl-CoA + Spermidine -> CoA + H+ + N8-Acetylspermidine | cytosol | 2.6.1.29, 2.3.1.57 | UMNK88_2038 | -
AST: Arginine succinyltransferase | L-Arginine + Succinyl-CoA -> CoA + H+ + N2-Succinyl-L-arginine | cytosol | 2.3.1.109 | astA | -
SADH: Succinylarginine dihydrolase | 2 H2O + 2 H+ + N2-Succinyl-L-arginine -> CO2 + 2 Ammonium + N2-Succinyl-L-ornithine | cytosol | 3.5.3.23 | astB | -
ORNDC: Ornithine Decarboxylase | H+ + Ornithine -> CO2 + Putrescine | cytosol | 4.1.1.17 | UMNK88_3664 | -
AMPTASEPG: Aminopeptidase (pro-gly) | H2O + L-Prolinylglycine -> Glycine + L-Proline | cytosol | - | UMNK88_5205 or pepD or UMNK88_3175 or pepN | -
ADMDC: Adenosylmethionine decarboxylase | S-Adenosyl-L-methionine + H+ -> S-Adenosylmethioninamine + CO2 | cytosol | 4.1.1.50 | speD | -
APCS: Aminopropylcadaverine synthase | 1,5-Diaminopentane + S-Adenosylmethioninamine -> 5-Methylthioadenosine + H+ + N-3-aminopropyl-1,5-diaminopentane | cytosol | 2.5.1.16 | speE | -
ARGDCpp: Arginine decarboxylase | L-Arginine + H+ -> Agmatine + CO2 | periplasm | 4.1.1.19 | speA | -
CBPS: Carbamoyl-phosphate synthase (glutamine-hydrolysing) | 2 ATP + L-Glutamine + H2O + Bicarbonate -> 2 ADP + Carbamoyl phosphate + L-Glutamate + 2 H+ + Phosphate | cytosol | 6.3.5.5 | carA and carB | -